Organism: Homo sapiens

Regulation collected from pathway and interaction resources:
- Binding partners, no direction known: AIMP2 [HuRI, IntAct; PMID 25416956, 32296183]; AIRIM [HuRI, IntAct; PMID 25416956, 32296183]; BMF [HuRI, IntAct; PMID 25416956, 31515488, 32296183]; CCDC121 [HuRI, IntAct; PMID 25416956, 31515488, 32296183]; CCDC68 [HuRI, IntAct; PMID 25416956, 31515488, 32296183]; CCHCR1 [HuRI, IntAct; PMID 25416956, 27107012, 32296183]; CEP57 [HuRI, IntAct; PMID 25416956, 31515488]; CFAP184 [HINT, HuRI, IntAct; PMID 33961781, 32296183]; COQ8A [HINT, HuRI, IntAct; PMID 25910212, 25416956, 31515488, 32296183]; DHX15 [BioGRID, HINT; PMID 27798625, 24304693, 29021621]; EXOSC5 [HINT, HuRI, IntAct; PMID 34133714, 32296183]; FAM161A [HuRI, IntAct; PMID 25416956, 27107012, 31515488, 32296183]; GCFC2 [HINT, HuRI, IntAct; PMID 24304693, 32296183]; GEM [HuRI, IntAct; PMID 25416956, 31515488, 32296183]; GOLGA1 [HuRI, IntAct; PMID 25416956, 32296183]; GPS2 [HuRI, IntAct; PMID 25416956, 32296183]; HOOK1 [HINT, HuRI, IntAct; PMID 34133714, 25416956, 31515488, 32296183]; KAT5 [HINT, HuRI; PMID 34133714]; KRT20 [HuRI, IntAct; PMID 21516116, 25416956, 32296183]; KRT6A [HINT, IntAct; PMID 25910212, 25416956, 31515488]; KRT6B [HuRI, IntAct; PMID 25416956, 32296183]; LCA5 [HuRI, IntAct; PMID 32296183]; LMO1 [HuRI, IntAct; PMID 25416956, 31515488, 32296183]; LMO4 [HuRI, IntAct; PMID 25416956, 32296183]; LSM3 [HINT, IntAct; PMID 33961781, 27107012]; MXD3 [HINT, HuRI, IntAct; PMID 33961781, 32296183]; NDC80 [HuRI, IntAct; PMID 25416956, 32296183]; NFU1 [HuRI, IntAct; PMID 25416956, 32296183]; ODAD3 [HuRI, IntAct; PMID 25416956, 32296183]; OIP5 [HuRI, IntAct; PMID 25416956, 32296183]
- Binding partners, no direction known: PBX4 [HuRI, IntAct; PMID 25416956, 29892012, 31515488, 32296183]; POLR1C [HuRI, IntAct; PMID 27107012, 32296183]; PRPF31 [HINT, HuRI, IntAct; PMID 25910212, 34133714, 25416956, 27107012, 31515488, 32296183]; PSMC5 [HuRI, SPIKE; PMID 16713569]; RRP7A [HINT, IntAct; PMID 34133714, 25416956, 31515488]; SCNM1 [HuRI, IntAct; PMID 27107012, 32296183]; SH2D4A [HuRI, IntAct; PMID 25416956, 31515488, 32296183]; SH3GLB1 [HuRI, IntAct; PMID 25416956, 31515488, 32296183]; SMARCE1 [HuRI, IntAct; PMID 25416956, 31515488, 32296183]; SNRPB [HINT, HuRI, IntAct; PMID 33961781, 34133714, 35271311, 25416956, 32296183]; SNW1 [HINT, HuRI, IntAct; PMID 33961781, 34133714, 25416956, 31515488, 32296183]; THAP7 [HuRI, IntAct; PMID 25416956, 31515488, 32296183]; TSHZ3 [HuRI, IntAct; PMID 25416956, 31515488, 32296183]; TXLNA [HuRI, IntAct; PMID 25416956, 31515488, 32296183]; ZGPAT [HINT, HuRI, IntAct; PMID 26871637, 25416956, 31515488, 32296183]

Intercellular roles and location: extracellular, intracellular

Target: TFIP11
Identifier: Q9UBB9
Protein name: Tuftelin-interacting protein 11